An enzyme

The enzyme described above: Transferred to 1.14.15.18
EC 1.14.13.13
Class: Oxidoreductases > Acting on paired donors, with incorporation or reduction of molecular oxygen > With NADH or NADPH as one donor, and incorporation of one atom of oxygen into the other donor

Comment:
- Transferred entry: calcidiol 1-monooxygenase. Now classified as EC 1.14.15.18, calcidiol 1-monooxygenase

History:
- EC 1.14.13.13 created 1976, deleted 2016
